Atp1a3 mouse PMID:30071271
GO-CAM causal activity model. Organism: Mus musculus.
Gene products: Atp1a3

Activities:
1. activity of Atp1a3 [mutant phenotype: PMID 30071271]
   is causally upstream of or within determination of adult lifespan [mutant phenotype: PMID 30071271]
2. activity of Atp1a3 [mutant phenotype: PMID 30071271]
   is causally upstream of or within response to xenobiotic stimulus [mutant phenotype: PMID 30071271]
3. activity of Atp1a3 [mutant phenotype: PMID 30071271]
   is causally upstream of or within response to electrical stimulus [mutant phenotype: PMID 30071271]